Reaction: selenite + 4 H(+) + 3 NADPH = hydrogenselenide + 3 NADP(+) + 3 H2O
Mass and charge balanced.
Compounds:
- selenite (MNXM1157; chebi:18212), O3Se, charge -2, SMILES O=[Se]([O-])[O-]
- H(+) (MNXM1; mnx:PROTON), H, charge 1, SMILES [H+]
- NADPH (MNXM738702; chebi:57783), C21H26N7O17P3, charge -4, SMILES NC(=O)C1=CN([C@@H]2O[C@H](COP(=O)([O-])OP(=O)([O-])OC[C@H]3O[C@@H](N4C=NC5=C4N=CN=C5N)[C@H](OP(=O)([O-])[O-])[C@@H]3O)[C@@H](O)[C@H]2O)C=CC1
- hydrogenselenide (MNXM1368697; chebi:29317), HSe, charge -1, SMILES [H][Se-]
- NADP(+) (MNXM5; chebi:58349), C21H25N7O17P3, charge -3, SMILES NC(=O)C1=CC=C[N+]([C@@H]2O[C@H](COP(=O)([O-])OP(=O)([O-])OC[C@H]3O[C@@H](N4C=NC5=C4N=CN=C5N)[C@H](OP(=O)([O-])[O-])[C@@H]3O)[C@@H](O)[C@H]2O)=C1
- H2O (WATER; mnx:WATER), H2O, charge 0, SMILES [H]O[H]

The same reaction in each source database:
- KEGG: Hydrogen selenide + 3 NADP+ + 3 H2O <=> Selenite + 3 NADPH + 5 H+
- ModelSEED: 3 H2O + 3 NADP + Selenide = 3 NADPH + 4 H+ + Selenite
- ModelSEED: 3 NADPH + 4 H+ + Selenite = 3 H2O + 3 NADP + Selenide
- VMH: 4 h + 3 Nicotinamide adenine dinucleotide phosphate - reduced + selenite => 3 Water + 3 Nicotinamide adenine dinucleotide phosphate + Selenide

Names: hydrogen selenide:NADP+ oxidoreductase; Hydrogen selenide:NADP+ oxidoreductase; R03596; rxn763_x; thioredoxin-disulfide reductase (NADPH)
EC numbers: 1.8.1.-; 1.8.1.9 (thioredoxin-disulfide reductase (NADPH))
Source identifiers: KEGG R03596, ModelSEED rxn11571, ModelSEED rxn32752, VMH HMR_7131
MetaNetX MNXR108282
